Pathway: ommochrome biosynthesis
Organism: Drosophila melanogaster (Fruit fly)

Class: Pigment biosynthesis

Member: Tryptophan 2,3-dioxygenase, gene v, UniProt P20351, EC 1.13.11.11
  L-tryptophan + O2 = N-formyl-L-kynurenine [RHEA:24536] PMID:23333332
  Cofactors: heme
  Evidence for the pathway: by sequence model
